2,4,6-Trihydroxytoluene
KEGG compound C16401
Also called: 2-Methylphloroglucinol

[Properties]
Formula: C7H8O3
Exact mass: 140.0473
Mol weight: 140.14

[Reactions]
2,4,6-Triaminotoluene <=> 2,4,6-Trihydroxytoluene (R08040)
2,4,6-Trihydroxytoluene <=> 4-Cresol (R08041)

[Pathways]
Nitrotoluene degradation (map00633)
Microbial metabolism in diverse environments (map01120)

[Cross-references]
CAS: 88-03-9
PubChem: 47205699
ChEBI: 19336
NIKKAJI: J4.284F
